Glutamine
Homo sapiens, Comparative Toxicogenomics Database, MeSH D005973

Interactions in context:
- APP protein mutant form results in decreased abundance of Glutamine (PMID 39172838)
- PF-06840003 inhibits the reaction [APP protein mutant form results in decreased abundance of Glutamine] (PMID 39172838)
- Glutamine deficiency inhibits the reaction [sodium arsenite results in increased expression of CCND1 protein] (PMID 33781819)
- Glutamine deficiency inhibits the reaction [sodium arsenite results in increased expression of PCNA protein] (PMID 33781819)

Effects on cell and tissue processes:
- [Malathion results in increased alpha-amino acid metabolic process] which affects the abundance of Glutamine, in Hep G2 Cells (PMID 30673264)
- [Hydrogen Peroxide affects amino acid biosynthetic process] which results in increased abundance of Glutamine, in Myocytes, Cardiac, Cell Line, Transformed (PMID 35227738)
- [[Cadmium Chloride results in increased abundance of Cadmium] which affects amino acid metabolic process] which results in decreased abundance of Glutamine, in Adipocytes, Cells, Cultured (PMID 35301059)
- [Isoniazid affects amino acid metabolic process] which results in decreased abundance of Glutamine, in Hep G2 Cells (PMID 40015660)
- [mono-(2-ethylhexyl)phthalate affects amino acid metabolic process] which results in decreased abundance of Glutamine, in Adipocytes (PMID 22017230)
- Glutamine promotes the reaction [sodium arsenite results in increased cell chemotaxis], in Colon, Cell Line, Tumor (PMID 36989763)
- Glutamine results in increased cell chemotaxis, in Colon, Cell Line, Tumor (PMID 36989763)
- Glutamine deficiency inhibits the reaction [sodium arsenite results in increased cellular metabolic process], in Urothelium, Cell Line, Transformed (PMID 33781819)
- [[Pyruvaldehyde co-treated with Liraglutide] affects cellular metabolic process] which results in increased abundance of Glutamine, in Neural Stem Cells, Cell Line, Tumor (PMID 35985417)
- [Malathion results in increased glutamine family amino acid metabolic process] which affects the metabolism of Glutamine, in Hep G2 Cells (PMID 30673264)
- [Niclosamide affects glutamine metabolic process] which results in decreased abundance of Glutamine, in Neurons, Cell Line, Transformed, Intracellular Space (PMID 36318118)
- [Propofol affects glutamine metabolic process] which results in increased abundance of Glutamine, in Ovary, Cell Line, Tumor (PMID 36207479)
- [Sevoflurane affects glutamine metabolic process] which results in decreased abundance of Glutamine, in Ovary, Cell Line, Tumor (PMID 36207479)
- [sodium arsenite affects glutamine metabolic process] which results in increased metabolism of Glutamine, in Urothelium, Cell Line, Transformed (PMID 33781819)
- [lobetyolin affects glutamine transport] which results in decreased import of Glutamine, in Breast, Cell Line, Tumor (PMID 34075790)
- [Glutamine co-treated with Bucladesine co-treated with GDNF protein] results in increased neuron differentiation, in Mesencephalon, Neural Stem Cells, Cell Line (PMID 33269408)
- Glutamine deficiency inhibits the reaction [Cadmium results in increased positive regulation of wound healing], in A549 Cells (PMID 39032683)
